4-(4-(3-(pyridin-2-yl)-1H-pyrazol-4-yl)pyridin-2-yl)-N-(tetrahydro-2H-pyran-4-yl)benzamide
Homo sapiens, Comparative Toxicogenomics Database, MeSH C509927

4-(4-(3-(pyridin-2-yl)-1H-pyrazol-4-yl)pyridin-2-yl)-N-(tetrahydro-2H-pyran-4-yl)benzamide results in decreased expression of mRNA:
- CYP24A1, MAFF, MT2A, SERPINE1, SLC2A1 (PMID 36586010)

4-(4-(3-(pyridin-2-yl)-1H-pyrazol-4-yl)pyridin-2-yl)-N-(tetrahydro-2H-pyran-4-yl)benzamide results in increased expression of mRNA:
- EPHA3, GSTM2, WT1 (PMID 36586010)

4-(4-(3-(pyridin-2-yl)-1H-pyrazol-4-yl)pyridin-2-yl)-N-(tetrahydro-2H-pyran-4-yl)benzamide results in decreased expression of protein:
- SMAD2, TGFBR1, TGFBR2 (PMID 35213812)

Interactions in context:
- 4-(4-(3-(pyridin-2-yl)-1H-pyrazol-4-yl)pyridin-2-yl)-N-(tetrahydro-2H-pyran-4-yl)benzamide inhibits the reaction [ochratoxin A results in increased expression of ACTA2 protein] (PMID 35543154)
- 4-(4-(3-(pyridin-2-yl)-1H-pyrazol-4-yl)pyridin-2-yl)-N-(tetrahydro-2H-pyran-4-yl)benzamide inhibits the reaction [ochratoxin A results in decreased expression of CDH1 protein] (PMID 32617660)
- 4-(4-(3-(pyridin-2-yl)-1H-pyrazol-4-yl)pyridin-2-yl)-N-(tetrahydro-2H-pyran-4-yl)benzamide inhibits the reaction [ochratoxin A results in increased expression of FN1 mRNA] (PMID 32617660)
- 4-(4-(3-(pyridin-2-yl)-1H-pyrazol-4-yl)pyridin-2-yl)-N-(tetrahydro-2H-pyran-4-yl)benzamide inhibits the reaction [ochratoxin A results in increased expression of FN1 protein] (PMID 32617660, 35543154)
- 4-(4-(3-(pyridin-2-yl)-1H-pyrazol-4-yl)pyridin-2-yl)-N-(tetrahydro-2H-pyran-4-yl)benzamide inhibits the reaction [T-2 Toxin results in increased expression of MMP13 mRNA] (PMID 35213812)
- 4-(4-(3-(pyridin-2-yl)-1H-pyrazol-4-yl)pyridin-2-yl)-N-(tetrahydro-2H-pyran-4-yl)benzamide inhibits the reaction [T-2 Toxin results in increased expression of MMP13 protein] (PMID 35213812)
- 4-(4-(3-(pyridin-2-yl)-1H-pyrazol-4-yl)pyridin-2-yl)-N-(tetrahydro-2H-pyran-4-yl)benzamide inhibits the reaction [ochratoxin A results in increased expression of SMAD2 mRNA] (PMID 32617660)
- 4-(4-(3-(pyridin-2-yl)-1H-pyrazol-4-yl)pyridin-2-yl)-N-(tetrahydro-2H-pyran-4-yl)benzamide inhibits the reaction [ochratoxin A results in increased expression of SMAD2 protein] (PMID 35543154)
- 4-(4-(3-(pyridin-2-yl)-1H-pyrazol-4-yl)pyridin-2-yl)-N-(tetrahydro-2H-pyran-4-yl)benzamide inhibits the reaction [ochratoxin A results in increased expression of SMAD3 mRNA] (PMID 32617660)
- 4-(4-(3-(pyridin-2-yl)-1H-pyrazol-4-yl)pyridin-2-yl)-N-(tetrahydro-2H-pyran-4-yl)benzamide inhibits the reaction [ochratoxin A results in increased expression of SMAD3 protein] (PMID 35543154)

Effects on cell and tissue processes:
- 4-(4-(3-(pyridin-2-yl)-1H-pyrazol-4-yl)pyridin-2-yl)-N-(tetrahydro-2H-pyran-4-yl)benzamide inhibits the reaction [T-2 Toxin results in decreased collagen fibril organization], in Chondrocytes, Cells, Cultured (PMID 35213812)
